SOX13: pathway-derived functional interactions
Reactome functional interaction network. Organism: Homo sapiens.

SOX13 is functionally linked, without direction, to [same complex, shared input] CTNNB1, LEF1, TCF7L2.